Ligand: ravulizumab
Type: antibody, approved drug

Targets:
- complement C5 (antibody, binding, selective; pKd 9.3; human; PMID 29649283)
- complement C5 (antibody, binding, selective; pKd 7.7; human; PMID 29649283)